POLR2E (polymerase (RNA) II (DNA directed) polypeptide E, 25kDa)
Signalling relations curated in SPIKE. Organism: Homo sapiens.

- Member of: RNA Polymerase II holoenzyme complex (unphosphoryl (complex); RNA Polymerase II holoenzyme complex (hypophosphor (complex); RNA Polymerase III Holoenzyme (complex); RNA polymerase II (complex)
- Interacts with: POLR1E (Y2H) [PMID 17145710]; MED10 (Y2H) [PMID 17145710]; CHGB (IP) [PMID 16169070]; MED19 (Y2H) [PMID 17145710]; MED29 (Y2H) [PMID 17145710]; CDH1 (Y2H) [PMID 17145710]; MED9 (Y2H) [PMID 17145710]; MED26 (Y2H) [PMID 17145710]